Cell type: Root cortex, root
Species: Oryza sativa
Database: GreenCells
Tissue: root

Markers from single-cell data (lncRNA) (66):
- OSAT_LNC000347
- OSAT_LNC000789
- XLOC_001766
- OSAT_LNC000862
- XLOC_000001
- XLOC_000853
- OSAT_LNC001481
- OSAT_LNC001378
- XLOC_002109
- XLOC_000710
- OSAT_LNC000524
- OSAT_LNC000162
- XLOC_000083
- XLOC_001613
- XLOC_001532
- XLOC_000835
- OSAT_LNC000065
- XLOC_001309
- LOC_Os11r13132
- LOC_Os04r24515
- OSAT_LNC001271
- OSAT_LNC000102
- OSAT_LNC000109
- OSAT_LNC000345
- OSAT_LNC000040
- OSAT_LNC000130
- XLOC_002051
- XLOC_001358
- OSAT_LNC000432
- XLOC_000817
- OSAT_LNC001919
- OSAT_LNC001918
- OSAT_LNC001491
- OSAT_LNC000625
- OSAT_LNC001135
- OSAT_LNC000507
- OSAT_LNC001875
- OSAT_LNC001653
- OSAT_LNC001434
- OSAT_LNC001628
- XLOC_001187
- XLOC_001870
- OSAT_LNC000444
- OSAT_LNC001212
- OSAT_LNC000887
- OSAT_LNC000898
- XLOC_000306
- OSAT_LNC000043
- OSAT_LNC000050
- XLOC_000450
- XLOC_000093
- XLOC_000246
- XLOC_000451
- OSAT_LNC000863
- XLOC_001651
- XLOC_000995
- XLOC_002350
- LOC_Os12r26473
- OSAT_LNC001731
- XLOC_002234
- OSAT_LNC000124
- XLOC_001851
- XLOC_000098
- XLOC_000028
- OSAT_LNC000478
- OSAT_LNC001563
